# Atropine
KEGG drug group DG00052

## Class
  Neuropsychiatric agent
  DG01491  Muscarinic cholinergic receptor antagonist

## Members
  D00113  Atropine (USP)  <US>
  D02069  Atropine sulfate (JP19/USP)  <JP/US>

## Comment
  ATC code: A03BA01 S01FA01
